Organism: Homo sapiens

Receptors in cell-cell communication lists:
APP (Amyloid-beta precursor protein): listed by NicheNet v2

Ligand: CTSD
Protein name: Cathepsin D